Pathway figure: Pathophysiology of Sepsis-Associated AKI
Paper: The Pathophysiology of Sepsis-Associated AKI. Shuhei Kuwabara, et al. Clin J Am Soc Nephrol. 2022 Jul;17(7):1050-1069. PMC9269625, F7

Caption: Overview of metabolic reprogramming and mitochondrial function in sepsis-associated AKI. The principal pathway of energy production in kidney cells switches from oxidative phosphorylation (OXPHOS) to glycolysis in the early stage of sepsis. A functional changes in mitochondria in this phase may determine the extent of kidney injury in the later stage. Mitochondrial biogenesis through PPARγ coactivator-1α (PGC-1α) and the removal of damaged mitochondrial via mitophagy mediated by the PTEN-induced kinase 1 (PINK1)/Parkin RBR E3 ubiquitin protein ligase (PARK2) may allow cells to return to using OXPHOS, followed by the recovery from injury. In contrast, abnormal mitochondrial dynamics, such as an increase in dynamin-related protein 1 (Drp1), exacerbate sepsis-associated AKI. In response to the mitochondrial damage, the cyclic GMP-AMP synthase (cGAS)-stimulator of interferon genes (STING) pathway is also activated, which accelerates inflammation in kidney cells. Lastly, Szeto-Schiller-31 (SS-31; antioxidant) and Mdivi-1 (Drp1 inhibitor) have potential as therapeutic drugs for sepsis-associated AKI via the attenuation of mitochondrial damage.
